Reduction of nuclear ribonucleoside 5'-diphosphates to deoxyribonucleoside 5'-diphosphates by ribonucleotide reductase and thioredoxin
Signed pathway graph from Reactome. Organism: Homo sapiens.

H+ activates or gives rise to (+) TXN; TPN
TPNH activates or gives rise to (+) TXN; TPN
TXN activates or gives rise to (+) TPN; TXN
thioredoxin reductase holoenzyme activates or gives rise to (+) TPN

Genes (1): TXN